# Globulin, immune (USP)
KEGG drug D06458
Also called: Human normal immunoglobulin (JP18); Bay gam (TN); Hyqvia (TN)

Efficacy
  Immunizing agent (passive), Replenisher (gamma-globulin)

Classification
  Anatomical Therapeutic Chemical (ATC) classification > J ANTIINFECTIVES FOR SYSTEMIC USE > J06 IMMUNE SERA AND IMMUNOGLOBULINS > J06B IMMUNOGLOBULINS > J06BA Immunoglobulins, normal human > J06BA01 Immunoglobulins, normal human, for extravascular adm.
  Anatomical Therapeutic Chemical (ATC) classification > J ANTIINFECTIVES FOR SYSTEMIC USE > J06 IMMUNE SERA AND IMMUNOGLOBULINS > J06B IMMUNOGLOBULINS > J06BA Immunoglobulins, normal human > J06BA02 Immunoglobulins, normal human, for intravascular adm.
  USP drug classification > Immunological Agents > Immunoglobulins > Immune Globulin
  Therapeutic category of drugs in Japan > 6  Agents against pathologic organisms and parasites > 63  Biological preparations > 634  Human blood preparations > 6343  Plasma preparations
  Drugs listed in the Japanese Pharmacopoeia > Chemicals
  New drug approvals in Europe [br08329.html] > European public assessment reports (EPAR) authorised medicine
  New drug approvals in the USA, Europe and Japan [br08328.html] > Approval dates by FDA, EMA and PMDA

Comment
  Therapeutic category: 6343
  ATC code: J06BA01 J06BA02
  Product: D06458<JP/US>
  Product (mixture): D08806<JP>

Cross-references
  CAS: 89957-37-9
  PubChem: 47208114
